rottlerin
Mus musculus, Comparative Toxicogenomics Database, MeSH C085746

Rottlerin results in decreased phosphorylation of protein:
- Akt1, Mapk1, Mapk3, Prkcd (PMID 19393235)

Rottlerin results in decreased expression of protein:
- Bcl2, Snai1, Vim (PMID 35995259)
- Tyr (PMID 21071833)

Rottlerin results in increased expression of protein:
- Cdh1 (PMID 35995259)

Rottlerin results in decreased activity of protein:
- Prkcd (PMID 21633170)

Rottlerin results in decreased expression of mRNA:
- Tyr (PMID 21071833)

Interactions in context:
- rottlerin inhibits the reaction [8-Hydroxy-2-(di-n-propylamino)tetralin results in increased expression of AIF1 protein] (PMID 30366073)
- 2-(4-morpholinyl)-8-phenyl-4H-1-benzopyran-4-one inhibits the reaction [rottlerin inhibits the reaction [trimethyltin results in decreased expression of BAD protein modified form]] (PMID 25895139)
- rottlerin inhibits the reaction [trimethyltin results in decreased expression of BAD protein modified form] (PMID 25895139)
- 2-(4-morpholinyl)-8-phenyl-4H-1-benzopyran-4-one inhibits the reaction [rottlerin inhibits the reaction [trimethyltin results in increased expression of BAX protein]] (PMID 25895139)
- rottlerin inhibits the reaction [8-Hydroxy-2-(di-n-propylamino)tetralin results in increased expression of BAX protein] (PMID 30366073)
- rottlerin inhibits the reaction [Cisplatin affects the localization of BAX protein] (PMID 21633170)
- rottlerin inhibits the reaction [trimethyltin results in increased expression of BAX protein] (PMID 25895139)
- 2-(4-morpholinyl)-8-phenyl-4H-1-benzopyran-4-one inhibits the reaction [rottlerin inhibits the reaction [trimethyltin results in decreased expression of BCL2 protein]] (PMID 25895139)
- rottlerin inhibits the reaction [8-Hydroxy-2-(di-n-propylamino)tetralin results in decreased expression of BCL2 protein] (PMID 30366073)
- rottlerin inhibits the reaction [Cocaine results in decreased expression of BCL2 protein] (PMID 30393195)
- rottlerin inhibits the reaction [trimethyltin results in decreased expression of BCL2 protein] (PMID 25895139)
- rottlerin promotes the reaction [Paclitaxel results in decreased expression of BCL2 protein] (PMID 35995259)
- 2-(4-morpholinyl)-8-phenyl-4H-1-benzopyran-4-one inhibits the reaction [rottlerin inhibits the reaction [trimethyltin results in decreased expression of BCL2L1 protein]] (PMID 25895139)
- rottlerin inhibits the reaction [8-Hydroxy-2-(di-n-propylamino)tetralin results in decreased expression of BCL2L1 protein] (PMID 30366073)
- rottlerin inhibits the reaction [Cocaine results in decreased expression of BCL2L1 protein] (PMID 30393195)
- rottlerin inhibits the reaction [trimethyltin results in decreased expression of BCL2L1 protein] (PMID 25895139)
- 2-(4-morpholinyl)-8-phenyl-4H-1-benzopyran-4-one inhibits the reaction [rottlerin inhibits the reaction [trimethyltin results in increased expression of CASP3 protein modified form]] (PMID 25895139)
- rottlerin inhibits the reaction [8-Hydroxy-2-(di-n-propylamino)tetralin results in increased cleavage of CASP3 protein] (PMID 30366073)
- rottlerin inhibits the reaction [Cocaine results in increased cleavage of CASP3 protein] (PMID 30393195)
- rottlerin inhibits the reaction [trimethyltin results in increased expression of CASP3 protein modified form] (PMID 25895139)
- rottlerin inhibits the reaction [Asbestos, Crocidolite results in increased cleavage of CASP9 protein] (PMID 12626342)
- rottlerin inhibits the reaction [Phorbol 12,13-Dibutyrate results in increased cleavage of CASP9 protein] (PMID 12626342)
- Paclitaxel promotes the reaction [rottlerin results in increased expression of CDH1 protein] (PMID 35995259)
- [rottlerin co-treated with Paclitaxel] results in decreased expression of CYP2J2 protein (PMID 35995259)
- [rottlerin results in decreased activity of PRKCD protein] inhibits the reaction [Methamphetamine results in decreased expression of DAT protein] (PMID 22512859)
- rottlerin inhibits the reaction [PRKCD protein results in increased phosphorylation of FGF1 protein] (PMID 15574884)
- rottlerin inhibits the reaction [FGF2 protein results in increased activity of RUNX2 protein] (PMID 12403780)
- rottlerin inhibits the reaction [FGF2 protein results in increased expression of RUNX2 mRNA] (PMID 12403780)
- 2-(4-morpholinyl)-8-phenyl-4H-1-benzopyran-4-one inhibits the reaction [rottlerin promotes the reaction [trimethyltin results in increased expression of GCLC mRNA]] (PMID 25895139)
- rottlerin affects the reaction [Dextromethorphan affects the expression of GCLC mRNA] (PMID 34740715)
- rottlerin inhibits the reaction [Exenatide results in increased expression of GCLC protein] (PMID 27939242)
- rottlerin promotes the reaction [Cocaine results in increased expression of GCLC mRNA] (PMID 30393195)
- rottlerin promotes the reaction [trimethyltin results in increased expression of GCLC mRNA] (PMID 25895139)
- 2-(4-morpholinyl)-8-phenyl-4H-1-benzopyran-4-one inhibits the reaction [rottlerin promotes the reaction [trimethyltin results in increased expression of GCLM mRNA]] (PMID 25895139)
- rottlerin affects the reaction [Dextromethorphan affects the expression of GCLM mRNA] (PMID 34740715)
- rottlerin promotes the reaction [Cocaine results in increased expression of GCLM mRNA] (PMID 30393195)
- rottlerin promotes the reaction [trimethyltin results in increased expression of GCLM mRNA] (PMID 25895139)
- rottlerin inhibits the reaction [Cocaine results in increased activity of GPT protein] (PMID 30393195)
- rottlerin inhibits the reaction [Dextromethorphan promotes the reaction [PRKCD protein modified form binds to GRIN2B protein]] (PMID 34740715)
- rottlerin inhibits the reaction [bisdemethoxycurcumin results in increased expression of HMOX1 mRNA] (PMID 17535857)
- rottlerin inhibits the reaction [bisdemethoxycurcumin results in increased expression of HMOX1 protein] (PMID 17535857)
- rottlerin inhibits the reaction [demethoxycurcumin results in increased expression of HMOX1 mRNA] (PMID 17535857)
- rottlerin inhibits the reaction [demethoxycurcumin results in increased expression of HMOX1 protein] (PMID 17535857)
- rottlerin inhibits the reaction [Exenatide results in increased expression of HMOX1 protein] (PMID 27939242)
- rottlerin inhibits the reaction [puerarin results in increased expression of HMOX1 protein] (PMID 20060010)
- rottlerin inhibits the reaction [8-Hydroxy-2-(di-n-propylamino)tetralin promotes the reaction [NCF1 protein binds to HTR1A protein]] (PMID 30366073)
- rottlerin inhibits the reaction [8-Hydroxy-2-(di-n-propylamino)tetralin promotes the reaction [PRKCD protein binds to HTR1A protein]] (PMID 30366073)
- rottlerin inhibits the reaction [8-Hydroxy-2-(di-n-propylamino)tetralin results in increased expression of HTR1A mRNA] (PMID 30366073)
- rottlerin inhibits the reaction [8-Hydroxy-2-(di-n-propylamino)tetralin results in increased expression of HTR1A protein] (PMID 30366073)
- rottlerin inhibits the reaction [8-Hydroxy-2-(di-n-propylamino)tetralin results in increased expression of IFNG protein] (PMID 30366073)
- rottlerin promotes the reaction [Lipopolysaccharides results in increased secretion of IL12B protein] (PMID 16330529)
- rottlerin inhibits the reaction [8-Hydroxy-2-(di-n-propylamino)tetralin results in increased expression of IL6 protein] (PMID 30366073)
- rottlerin inhibits the reaction [sodium arsenate results in increased phosphorylation of MARCKS protein] (PMID 11796722)
- rottlerin inhibits the reaction [Asbestos, Serpentine results in increased expression of MMP12 mRNA] (PMID 16571779)
- rottlerin inhibits the reaction [Asbestos, Serpentine results in increased expression of MMP13 mRNA] (PMID 16571779)
- rottlerin inhibits the reaction [Lipopolysaccharides results in increased expression of MMP9 mRNA] (PMID 15557194)
- rottlerin inhibits the reaction [8-Hydroxy-2-(di-n-propylamino)tetralin promotes the reaction [NCF1 protein binds to PRKCD protein]] (PMID 30366073)
- rottlerin inhibits the reaction [8-Hydroxy-2-(di-n-propylamino)tetralin results in increased phosphorylation of and affects the localization of NCF1 protein] (PMID 30366073)
- rottlerin inhibits the reaction [Paraquat affects the localization of NCF2 protein] (PMID 17662968)
- 2-(4-morpholinyl)-8-phenyl-4H-1-benzopyran-4-one inhibits the reaction [rottlerin promotes the reaction [trimethyltin affects the localization of and results in increased activity of NFE2L2 protein]] (PMID 25895139)
- [rottlerin co-treated with Dextromethorphan] results in increased activity of and affects the localization of NFE2L2 protein (PMID 34740715)
- rottlerin promotes the reaction [Cocaine results in increased activity of and affects the localization of NFE2L2 protein] (PMID 30393195)
- rottlerin promotes the reaction [trimethyltin affects the localization of and results in increased activity of NFE2L2 protein] (PMID 25895139)
- rottlerin inhibits the reaction [NGF results in increased phosphorylation of TRPV1 protein] (PMID 16319926)
- [rottlerin co-treated with Paclitaxel] results in increased cleavage of PARP1 protein (PMID 35995259)
- rottlerin inhibits the reaction [sodium arsenate results in increased expression of PRDX1 mRNA] (PMID 11796722)
- rottlerin inhibits the reaction [sodium arsenate results in increased expression of PRDX1 protein] (PMID 11796722)
- rottlerin inhibits the reaction [Dextromethorphan results in increased phosphorylation of PRKCD protein] (PMID 34740715)
- rottlerin inhibits the reaction [p-Chloroamphetamine results in increased phosphorylation of PRKCD protein] (PMID 32437895)
- rottlerin inhibits the reaction [trimethyltin results in increased expression of and results in increased cleavage of PRKCD protein] (PMID 25895139)
- [rottlerin results in decreased activity of PRKCD protein] inhibits the reaction [Methamphetamine results in decreased activity of TH protein] (PMID 22512859)
- [rottlerin results in decreased activity of PRKCD protein] inhibits the reaction [Methamphetamine results in decreased expression of SLC18A2 protein] (PMID 22512859)
- [rottlerin results in decreased activity of PRKCD protein] inhibits the reaction [Methamphetamine results in decreased expression of TH protein] (PMID 22512859)
- [rottlerin results in decreased activity of PRKCD protein] inhibits the reaction [Methamphetamine results in increased metabolism of Dopamine] (PMID 22512859)
- [rottlerin results in decreased activity of PRKCD protein] which results in decreased susceptibility to Methamphetamine (PMID 22512859)
- rottlerin inhibits the reaction [8-Hydroxy-2-(di-n-propylamino)tetralin results in increased expression of PTGS2 protein] (PMID 30366073)
- rottlerin promotes the reaction [Paclitaxel results in decreased expression of SNAI1 protein] (PMID 35995259)
- rottlerin promotes the reaction [Paclitaxel results in decreased expression of VIM protein] (PMID 35995259)

Effects on cell and tissue processes:
- 2-(4-morpholinyl)-8-phenyl-4H-1-benzopyran-4-one inhibits the reaction [rottlerin inhibits the reaction [trimethyltin results in decreased activation of protein kinase B activity]], in Hippocampus (PMID 25895139)
- rottlerin inhibits the reaction [trimethyltin results in decreased activation of protein kinase B activity], in Hippocampus (PMID 25895139)
- rottlerin inhibits the reaction [8-Hydroxy-2-(di-n-propylamino)tetralin affects behavior] (PMID 30366073)
- rottlerin inhibits the reaction [p-Chloroamphetamine affects behavior] (PMID 32437895)
- rottlerin inhibits the reaction [Cocaine results in decreased glutathione biosynthetic process], in Liver (PMID 30393195)
- 2-(4-morpholinyl)-8-phenyl-4H-1-benzopyran-4-one inhibits the reaction [rottlerin inhibits the reaction [trimethyltin results in increased glutathione metabolic process]], in Hippocampus (PMID 25895139)
- 2-(4-morpholinyl)-8-phenyl-4H-1-benzopyran-4-one inhibits the reaction [rottlerin inhibits the reaction [[trimethyltin results in increased glutathione metabolic process] which results in decreased abundance of Glutathione]], in Hippocampus (PMID 25895139)
- 2-(4-morpholinyl)-8-phenyl-4H-1-benzopyran-4-one inhibits the reaction [rottlerin inhibits the reaction [[trimethyltin results in increased glutathione metabolic process] which results in increased abundance of Glutathione Disulfide]], in Hippocampus (PMID 25895139)
- rottlerin affects the reaction [[Dextromethorphan affects glutathione metabolic process] which affects the abundance of Glutathione], in Prefrontal Cortex (PMID 34740715)
- rottlerin inhibits the reaction [[Dextromethorphan affects glutathione metabolic process] which results in increased abundance of Glutathione Disulfide], in Prefrontal Cortex (PMID 34740715)
- rottlerin inhibits the reaction [trimethyltin results in increased glutathione metabolic process], in Hippocampus (PMID 25895139)
- rottlerin inhibits the reaction [[trimethyltin results in increased glutathione metabolic process] which results in decreased abundance of Glutathione], in Hippocampus (PMID 25895139)
- rottlerin inhibits the reaction [[trimethyltin results in increased glutathione metabolic process] which results in increased abundance of Glutathione Disulfide], in Hippocampus (PMID 25895139)
- rottlerin inhibits the reaction [Cocaine results in increased L-aspartate:2-oxoglutarate aminotransferase activity], in Liver (PMID 30393195)
- rottlerin inhibits the reaction [8-Hydroxy-2-(di-n-propylamino)tetralin results in increased lipid catabolic process], in Hypothalamus (PMID 30366073)
- rottlerin inhibits the reaction [Cocaine results in increased lipid catabolic process], in Liver (PMID 30393195)
- rottlerin inhibits the reaction [[Dextromethorphan affects lipid catabolic process] which results in increased abundance of 4-hydroxy-2-nonenal], in Prefrontal Cortex (PMID 34740715)
- rottlerin inhibits the reaction [trimethyltin results in increased lipid oxidation], in Hippocampus (PMID 25895139)
- rottlerin inhibits the reaction [[trimethyltin results in increased lipid oxidation] which results in increased abundance of Malondialdehyde], in Hippocampus (PMID 25895139)
- [rottlerin results in decreased activity of PRKCD protein] inhibits the reaction [Methamphetamine affects lipid oxidation], in Brain (PMID 22512859)
- rottlerin inhibits the reaction [Dextromethorphan results in increased locomotion involved in locomotory behavior] (PMID 34740715)
- [rottlerin results in decreased activity of PRKCD protein] inhibits the reaction [Methamphetamine affects locomotory behavior] (PMID 22512859)
- rottlerin inhibits the reaction [[3-Pyridinecarboxylic acid, 1,4-dihydro-2,6-dimethyl-5-nitro-4-(2-(trifluoromethyl)phenyl)-, Methyl ester results in increased microglial cell activation] which results in increased expression of AIF1 protein], in CA1 Region, Hippocampal (PMID 37308051)
- rottlerin inhibits the reaction [8-Hydroxy-2-(di-n-propylamino)tetralin results in increased NAD(P)H oxidase H2O2-forming activity], in Hypothalamus (PMID 30366073)
- rottlerin inhibits the reaction [3-Pyridinecarboxylic acid, 1,4-dihydro-2,6-dimethyl-5-nitro-4-(2-(trifluoromethyl)phenyl)-, Methyl ester results in increased neuron death], in CA1 Region, Hippocampal, Pyramidal Cells (PMID 37308051)
- [rottlerin results in decreased activity of PRKCD protein] inhibits the reaction [Methamphetamine affects positive regulation of apoptotic process], in Brain, Neurons (PMID 22512859)
- rottlerin results in decreased positive regulation of epithelial to mesenchymal transition, in Breast, Cell Line, Tumor (PMID 35995259)
- 2-(4-morpholinyl)-8-phenyl-4H-1-benzopyran-4-one inhibits the reaction [rottlerin inhibits the reaction [trimethyltin results in increased positive regulation of neuron apoptotic process]], in Hippocampus (PMID 25895139)
- rottlerin inhibits the reaction [trimethyltin results in increased positive regulation of neuron apoptotic process], in Hippocampus (PMID 25895139)
- rottlerin inhibits the reaction [trimethyltin results in increased positive regulation of reactive oxygen species biosynthetic process], in Hippocampus, Synaptosomes (PMID 25895139)
- rottlerin inhibits the reaction [8-Hydroxy-2-(di-n-propylamino)tetralin results in increased protein oxidation], in Hypothalamus (PMID 30366073)
- rottlerin inhibits the reaction [Cocaine results in increased protein oxidation], in Liver (PMID 30393195)
- rottlerin inhibits the reaction [Dextromethorphan results in increased protein oxidation], in Prefrontal Cortex (PMID 34740715)
- rottlerin inhibits the reaction [trimethyltin results in increased protein oxidation], in Hippocampus (PMID 25895139)
- [rottlerin results in decreased activity of PRKCD protein] inhibits the reaction [Methamphetamine affects protein oxidation], in Brain (PMID 22512859)
- rottlerin inhibits the reaction [8-Hydroxy-2-(di-n-propylamino)tetralin results in increased reactive oxygen species biosynthetic process], in Hypothalamus (PMID 30366073)
- rottlerin inhibits the reaction [Cocaine results in increased reactive oxygen species biosynthetic process], in Liver (PMID 30393195)
- rottlerin inhibits the reaction [[Dextromethorphan affects reactive oxygen species metabolic process] which results in increased abundance of Reactive Oxygen Species], in Prefrontal Cortex (PMID 34740715)
- [rottlerin results in decreased activity of PRKCD protein] inhibits the reaction [Methamphetamine affects regulation of dopamine metabolic process], in Brain (PMID 22512859)
- [rottlerin results in decreased activity of PRKCD protein] inhibits the reaction [Methamphetamine affects response to oxidative stress], in Brain (PMID 22512859)
- rottlerin affects the reaction [[p-Chloroamphetamine affects serotonin metabolic process] which affects the abundance of Hydroxyindoleacetic Acid], in Hypothalamus (PMID 32437895)
- rottlerin affects the reaction [[p-Chloroamphetamine affects serotonin metabolic process] which affects the abundance of Serotonin], in Hypothalamus (PMID 32437895)
- rottlerin affects the reaction [[p-Chloroamphetamine affects serotonin metabolic process] which affects the abundance of Serotonin metabolite], in Hypothalamus (PMID 32437895)
- rottlerin inhibits the reaction [8-Hydroxy-2-(di-n-propylamino)tetralin results in increased serotonin metabolic process], in Hypothalamus (PMID 30366073)
